# male-specific lethal 2
KEGG ortholog K13164
Symbol: MSL2

[Diseases]
Karayol-Borroto-Haghshenas neurodevelopmental syndrome (H02837)

[Functional classification]
KEGG Orthology (KO) > Brite Hierarchies > Protein families: genetic information processing > Spliceosome
KEGG Orthology (KO) > Brite Hierarchies > Protein families: genetic information processing > Chromosome and associated proteins
Spliceosome > Other splicing related proteins > Spliceosome associated proteins (SAPs) > hnRNP proteins
Chromosome and associated proteins > Eukaryotic type > Histone modification proteins > HAT complexes > MSL complex

[Genes in model organisms]
Homo sapiens (human): MSL2
Mus musculus (house mouse): Msl2
Drosophila melanogaster (fruit fly): msl-2
Rattus norvegicus (rat): Msl2
Danio rerio (zebrafish): msl2a, msl2b

[References]
Smith ER et al. A human protein complex homologous to the Drosophila MSL complex is responsible for the majority of histone H4 acetylation at lysine 16. Mol Cell Biol 25:9175-88 (2005) doi:10.1128/MCB.25.21.9175-9188.2005
Wu L et al. The RING finger protein MSL2 in the MOF complex is an E3 ubiquitin ligase for H2B K34 and is involved in crosstalk with H3 K4 and K79 methylation. Mol Cell 43:132-44 (2011) doi:10.1016/j.molcel.2011.05.015
